MNXR104789: Carnitine O-palmitoyltransferase

Reaction: (6Z,9Z,12Z,15Z,18Z)-tetracosapentaenoyl-CoA + (R)-carnitine = CoA + Tetracosapentaenoyl carnitine
Mass and charge balanced.
Compounds:
- (6Z,9Z,12Z,15Z,18Z)-tetracosapentaenoyl-CoA (MNXM1103884; chebi:74084), C45H68N7O17P3S, charge -4, SMILES CCCCC/C=C\C/C=C\C/C=C\C/C=C\C/C=C\CCCCC(=O)SCCNC(=O)CCNC(=O)[C@H](O)C(C)(C)COP(=O)([O-])OP(=O)([O-])OC[C@H]1O[C@@H](N2C=NC3=C2N=CN=C3N)[C@H](O)[C@@H]1OP(=O)([O-])[O-]
- (R)-carnitine (MNXM1105737; chebi:16347), C7H15NO3, charge 0, SMILES C[N+](C)(C)C[C@H](O)CC(=O)[O-]
- CoA (MNXM727276; chebi:57287), C21H32N7O16P3S, charge -4, SMILES CC(C)(COP(=O)([O-])OP(=O)([O-])OC[C@H]1O[C@@H](N2C=NC3=C2N=CN=C3N)[C@H](O)[C@@H]1OP(=O)([O-])[O-])[C@@H](O)C(=O)NCCC(=O)NCCS
- Tetracosapentaenoyl carnitine (MNXM9140; biggM:tetpent6crn), C31H51NO4, charge 0, SMILES CCCCCC=CCC=CCC=CCC=CCC=CCCCCC(=O)OC(CC(=O)[O-])C[N+](C)(C)C

The same reaction in each source database:
- BiGG TETPENT6CPT1 (Carnitine O-palmitoyltransferase): Coenzyme A + Tetracosapentaenoyl carnitine = L-Carnitine + Tetracosapentaenoyl coenzyme A, n-6
- BiGG TETPENT6CPT2 (Carnitine transferase): L-Carnitine + Tetracosapentaenoyl coenzyme A, n-6 = Coenzyme A + Tetracosapentaenoyl carnitine
